RHEA:40859: (9Z)-hexadecenoyl-CoA + FAD + H(+) = (2E,9Z)-hexadecadienoyl-CoA + FADH2

Left side:
- (9Z)-hexadecenoyl-CoA [palmitoleoyl-CoA(4−)]: CHEBI:61540; formula C37H60N7O17P3S, charge -4; SMILES CCCCCC/C=C\CCCCCCCC(=O)SCCNC(=O)CCNC(=O)[C@H](O)C(C)(C)COP(=O)([O-])OP(=O)([O-])OC[C@H]1O[C@@H](n2cnc3c(N)ncnc32)[C@H](O)[C@@H]1OP(=O)([O-])[O-]
- FAD [FAD(3−)]: CHEBI:57692; formula C27H30N9O15P2, charge -3; SMILES Cc1cc2nc3c(=O)[n-]c(=O)nc-3n(C[C@H](O)[C@H](O)[C@H](O)COP(=O)([O-])OP(=O)([O-])OC[C@H]3O[C@@H](n4cnc5c(N)ncnc54)[C@H](O)[C@@H]3O)c2cc1C
- H(+) [hydron]: CHEBI:15378; formula H, charge 1; SMILES [H+]
Right side:
- (2E,9Z)-hexadecadienoyl-CoA [(2E,9Z)-hexadecadienoyl-CoA(4−)]: CHEBI:77549; formula C37H58N7O17P3S, charge -4; SMILES CCCCCC/C=C\CCCCC/C=C/C(=O)SCCNC(=O)CCNC(=O)[C@H](O)C(C)(C)COP(=O)([O-])OP(=O)([O-])OC[C@H]1O[C@@H](n2cnc3c(N)ncnc32)[C@H](O)[C@@H]1OP(=O)([O-])[O-]
- FADH2 [FADH2(2−)]: CHEBI:58307; formula C27H33N9O15P2, charge -2; SMILES Cc1cc2c(cc1C)N(C[C@H](O)[C@H](O)[C@H](O)COP(=O)([O-])OP(=O)([O-])OC[C@H]1O[C@@H](n3cnc4c(N)ncnc43)[C@H](O)[C@@H]1O)c1[nH]c(=O)[nH]c(=O)c1N2
Reaction SMILES (left to right): CCCCCC/C=C\CCCCCCCC(=O)SCCNC(=O)CCNC(=O)[C@H](O)C(C)(C)COP(=O)([O-])OP(=O)([O-])OC[C@H]1O[C@@H](N2C=NC3=C2N=CN=C3N)[C@H](O)[C@@H]1OP(=O)([O-])[O-].CC1=CC2=C(C=C1C)N(C[C@H](O)[C@H](O)[C@H](O)COP(=O)([O-])OP(=O)([O-])OC[C@H]1O[C@@H](N3C=NC4=C3N=CN=C4N)[C@H](O)[C@@H]1O)C1=NC(=O)[N-]C(=O)C1=N2.[H+]>>CCCCCC/C=C\CCCCC/C=C/C(=O)SCCNC(=O)CCNC(=O)[C@H](O)C(C)(C)COP(=O)([O-])OP(=O)([O-])OC[C@H]1O[C@@H](N2C=NC3=C2N=CN=C3N)[C@H](O)[C@@H]1OP(=O)([O-])[O-].CC1=CC2=C(C=C1C)N(C[C@H](O)[C@H](O)[C@H](O)COP(=O)([O-])OP(=O)([O-])OC[C@H]1O[C@@H](N3C=NC4=C3N=CN=C4N)[C@H](O)[C@@H]1O)C1=C(N2)C(=O)NC(=O)N1
Status: approved, chemically balanced.

Literature: PMID:16020546
